Organism: Rattus norvegicus
Assembly: Heterooctamer

Components:
Kcnj11 (ATP-sensitive inward rectifier potassium channel 11, UniProt P70673), 4 copies
Abcc9 (ATP-binding cassette sub-family C member 9, UniProt Q63563-1), 4 copies

Ligands: MgADP (CHEBI:87194); MgATP (CHEBI:30617); ATP (CHEBI:15422); ADP (CHEBI:16761)
Evidence: physical interaction evidence used in manual assertion (ECO:0000353); intact:EBI-10948788
References: PMID 25236767, PMID 9382894, PMID 20086079, PMID 19079561

Complex: Inward rectifying potassium channel complex, Kir6.2-SUR2A
Complex Portal accession: CPX-181
Also called: ATP-sensitive potassium channel complex, Kir6.2-SUR2A; KCNJ11-SUR2A complex; K[ATP] channel complex

Weak inwards rectifying plasma membrane channel complex that facilitated the influx of potassium ions in an ATP- and MgADP-dependent manner and results in membrane hyperpolarisation and shortened action potentials. Activated by binding of MgADP or MgATP to the nucleotide binding domains (NBD) of the ABCC9/SUR2A subunit as well as extracellular K+ binding to the KCNJ11/Kir6.2 subunit. If MgATP binds it must first get hydrolised by the ATP hydrolysis activity of the NBD which also generates PtdIns(4,5)P2 from phosphatidylinositol. Channel activation possibly driven by conformational changes resulting from MgADP binding to SUR subunits and reducing ATP affinity to Kir6.2. Inhibited by intracellular ATP or ADP, Mg2+ and polyamines that bind to the Kir6.2 subunits. ATP/ADP probably changes the conformation of Kir6.2 while Mg2+ and polyamines physically block the flow of K+ through the channel pore. Also inhibited by exogenous sulfonylureas by binding to intracellular loops (possibly by displacing MgADP from NBDs). As ATP is a weak inhibitor Kir6.2 channels can open spontaneously and are classified as constitutively active ion channels. In the absence of ATP (but presence of MgATP), cardiac channels exhibit spontaneous bursts of rapid openings and closings (fast kinetics), which are separated by long closed intervals (slow kinetics). Conversely, ATP destabilizes channel open state and stabilizes its closed states by increasing the speed of gating. Found predominantly in cardiac smooth muscle, skeletal muscle smooth muscle, neurons and ovaries. Gating of the atrial K+ channel is mechanosensitive, and mechanical pressure applied to a cardiac cell leads to an increase in their activity.

Properties: The four Kir6.2/Kcnj11 subunits form the K+ channel with the Abcc9/SUR2A subunits attached round the outside of the channel by interaction of their respective N- and C-terminal cytoplasmic loops. These form a beta sheet that acts as a gating regulator. There are three different SUR subunits, SUR1 (Abcc8), SUR2A and SUR2B (Abcc9 isoforms 1 and 2). SUR1 channels are approximately 4-fold more ATP-sensitive than SUR2 channels.

Gene Ontology: potassium ion import across plasma membrane (GO:1990573); ATP binding (GO:0005524); potassium channel activity (GO:0005267); ADP binding (GO:0043531); potassium ion binding (GO:0030955); polyamine binding (GO:0019808); ATP-sensitive potassium channel complex (GO:0008282)